Lamb2 (MGI:MGI:99916)
GO-CAM causal activity model. Organism: Mus musculus.

Annotated activities:
- Lamb2 has integrin binding; input Itga6 [physical interaction: PMID 20566382]
- Lamb2 has integrin binding; input Itgb1 [physical interaction: PMID 20566382]
- Lamb2 has integrin binding; input Itga7 [physical interaction: PMID 20566382]
- Lamb2 acts causally upstream of or within synapse organization (occurs in hippocampus) [mutant phenotype: PMID 17189701]
- Lamb2 acts causally upstream of or within axon extension involved in regeneration (occurs in skeletal musculature; occurs in motor neuron) [mutant phenotype: PMID 9396756]
- Lamb2 acts causally upstream of or within metanephric podocyte development (occurs in glomerular tuft; results in development of podocyte) [mutant phenotype: PMID 16886065]
- Lamb2 acts causally upstream of or within synapse organization (occurs in cerebellum) [mutant phenotype: PMID 17189701]
- Lamb2 acts causally upstream of or within Schwann cell development (results in development of terminal Schwann cell) [direct assay: PMID 9641682]
- Lamb2 acts causally upstream of or within visual perception [genetic interaction: PMID 19907020]
- Lamb2 acts causally upstream of or within retina development in camera-type eye (results in development of future diencephalon roof plate) [genetic interaction: PMID 19907020]
- Lamb2 acts causally upstream of or within neuromuscular junction development [mutant phenotype: PMID 7885444]
- Lamb2 acts causally upstream of or within axon guidance [genetic interaction: PMID 19295126]
- Lamb2 acts causally upstream of or within neuron projection development (occurs in neuron; occurs in dorsal root ganglion) [direct assay: PMID 20566382]
- Lamb2 acts causally upstream of or within cell morphogenesis (part of cell differentiation (results in acquisition of features of Mueller cell); occurs in future diencephalon roof plate; results in morphogenesis of Mueller cell) [genetic interaction: PMID 19907020]
- Lamb2 acts causally upstream of or within astrocyte development (occurs in future diencephalon roof plate; results in development of Mueller cell) [genetic interaction: PMID 19907020]
- Lamb2 acts causally upstream of or within metanephric glomerular basement membrane development (results in development of glomerular tuft) [mutant phenotype: PMID 7670489]
Other statements:
- Lamb2 (located in basement membrane (part of glomerular tuft)) [direct assay: PMID 7670489]
- Lamb2 (located in synapse (part of hippocampus; part of CNS neuron (sensu Vertebrata))) [direct assay: PMID 17189701]
- Lamb2 (part of laminin trimer) [direct assay: PMID 8034675]
- Lamb2 (part of laminin-121 trimer) [direct assay: PMID 20566382]